Relations of Homo sapiens PSMD11 in PhosphoSitePlus, through Pathway Commons

PSMD11 has its phosphorylation controlled by PRKACA [PMID 17323924, 18669648, 19690332, 21044959, 21406692, 21712546 and 22 more].